Caption: The hypothesis of astrocyte-neuron lactate shuttle []. Glucose is transported from blood vessels to astrocytes by endothelial cells. After entering the astrocyte via GLUT1, part of the glucose is metabolized to lactate via pyruvate by the isoenzyme of lactate dehydrogenase (LDH5). Then lactate is transported outside the astrocyte through the MCT transporter and is captured by neurons, also via the MCT transporter. Intracellular lactate in the neuron is oxidized to pyruvate by the other isoenzyme of lactate hydrogenase (LDH1) and is metabolized along the oxygen pathway. Glucose may be also transported directly into neuronal cells and penetrates into these cells via GLUT3. GLUT1, GLUT3: glucose transporters; MCT: monocarboxylate transporter; TCA: Krebs cycle; GS: glutamine synthetase; Glu: glutamate; Gln: glutamine; GluR: receptor for glutamate; EAATs: excitatory amino-acid transporters; GLS: glutaminase; LDH1, LDH5: isoenzymes of lactate dehydrogenase.
Paper: Energy Metabolism of the Brain, Including the Cooperation between Astrocytes and Neurons, Especially in the Context of Glycogen Metabolism. Anna Falkowska, et al. Int J Mol Sci. 2015 Nov;16(11):25959-25981. PMC4661798, Figure 4
Pathway figure: The hypothesis of astrocyte-neuron lactate shuttle []
